Regulated entity: RPS6KB1
Type: protein
Organism: Homo sapiens
Identifier: P23443
Protein name: Ribosomal protein S6 kinase beta-1

Curated causal relations that act on it:
- CDK1 (Cyclin-dependent kinase 1) up-regulates RPS6KB1 by phosphorylation at Ser434 (SFEPKIRsPRRFIGS), Thr444 (RFIGSPRtPVSPVKF), Ser394 (TRQTPVDsPDDSTLS).
  Evidence (PMID 9271440; Homo sapiens, HeLa cell): The activation of p70s6k is associated with multiple phosphorylations at two sets of sites. The first set, s411, s418, t421, and s424, reside within the autoinhibitory domain, mutations of s371 abolished kinase activity. In mitotic hela cells, when the activity of cdc2 is high, s6k1 is phosphorylated at multiple ser/thr, pro (s/tp) sites, including ser(371), ser(411), thr(421), and ser(424).
  Evidence (PMID 15774499; Homo sapiens): The principal target of rapamycin-induced p70s6k inactivation is a novel phosphorylation site within a conserved hydrophobic domain.
  Evidence (PMID 11705993; Homo sapiens, muscle, skeletal muscle): Interestingly, phosphorylation at several ser/thr residues within the c-terminal autoinhibitory tail appears to either activate or inhibit s6k1, depending on the cell cycle phase. phosphorylation of those residues (featured by the thr-421/ser-424 site) during mitosis pursued by cdk1 inactivates s6k1 we then assessed the phosphorylation status of the mitosis-specific inhibitory residue of s6k1, thr-421/ser-424, which is targeted by mitotic cdk1.
  Evidence (PMID 12586835; Homo sapiens): The activation of p70s6k is associated with multiple phosphorylations at two sets of sites. The first set, s411, s418, t421, and s424, reside within the autoinhibitory domain, mutations of s371 abolished kinase activity. In mitotic hela cells, when the activity of cdc2 is high, s6k1 is phosphorylated at multiple ser/thr, pro (s/tp) sites, including ser(371), ser(411), thr(421), and ser(424).
  Evidence (PMID 9271440; Homo sapiens): Interestingly, phosphorylation at several ser/thr residues within the c-terminal autoinhibitory tail appears to either activate or inhibit s6k1, depending on the cell cycle phase. phosphorylation of those residues (featured by the thr-421/ser-424 site) during mitosis pursued by cdk1 inactivates s6k1 we then assessed the phosphorylation status of the mitosis-specific inhibitory residue of s6k1, thr-421/ser-424, which is targeted by mitotic cdk1.
  Evidence (PMID 12586835; Homo sapiens, HeLa cell): A physical interaction exists between cdc2 and s6k1, and this interaction is enhanced in mitotic cells. These results suggest that cdc2 provides a signal that triggers inactivation of s6k1 in mitosis, presumably serving to spare energy for costly mitotic processes at the expense of ribosomal protein synthesis.
- ERK1/2 (protein family: MAPK3, MAPK1) up-regulates the activity of RPS6KB1 by phosphorylation.
  Evidence (PMID 14967450; Homo sapiens, carcinoma cell; inferred from 70% family members): Erk phosphorylates multiple cytoplasmatic and cytoskeletal proteins, including mapk-activated protein kinases and the ribosomal p70-s6 kinase
- Gbeta (protein family: GNB5, GNB3, GNB1, GNB2, GNB4) up-regulates the activity of RPS6KB1 by phosphorylation.
  Evidence (PMID 14967450; Homo sapiens, carcinoma cell; inferred from 70% family members): Erk phosphorylates multiple cytoplasmatic and cytoskeletal proteins, including mapk-activated protein kinases and the ribosomal p70-s6 kinase
- MAPK1 (Mitogen-activated protein kinase 1) up-regulates RPS6KB1 by phosphorylation at Ser434 (SFEPKIRsPRRFIGS), Thr444 (RFIGSPRtPVSPVKF), Ser447 (GSPRTPVsPVKFSPG).
  Evidence (PMID 19085255; Homo sapiens, breast cancer cell): Erk phosphorylates multiple cytoplasmatic and cytoskeletal proteins, including mapk-activated protein kinases and the ribosomal p70-s6 kinase.
  Evidence (PMID 11705993; Homo sapiens, muscle, skeletal muscle): The principal target of rapamycin-induced p70s6k inactivation is a novel phosphorylation site within a conserved hydrophobic domain.
  Evidence (PMID 14967450; Homo sapiens): Erk phosphorylates multiple cytoplasmatic and cytoskeletal proteins, including mapk-activated protein kinases and the ribosomal p70-s6 kinase
  Evidence (PMID 15774499; Homo sapiens): The principal target of rapamycin-induced p70s6k inactivation is a novel phosphorylation site within a conserved hydrophobic domain.
  Evidence (PMID 7545671; Homo sapiens): Erk phosphorylates multiple cytoplasmatic and cytoskeletal proteins, including mapk-activated protein kinases and the ribosomal p70-s6 kinase
  Evidence (PMID 21035469; Homo sapiens): Erk phosphorylates multiple cytoplasmatic and cytoskeletal proteins, including mapk-activated protein kinases and the ribosomal p70-s6 kinase
- MAPK3 (Mitogen-activated protein kinase 3) up-regulates the activity of RPS6KB1 by phosphorylation at Thr444 (RFIGSPRtPVSPVKF), Ser441 (SPRRFIGsPRTPVSP).
  Evidence (PMID 15774499; Rattus norvegicus): Thr 421/Ser 424 have been reported to be targeted by ERK1, 2 (39), JNK or p38 MAPKs (36). Interestingly, with a comparable kinetics, FSH represses ERK1, 2 constitutive phosphorylation in Sertoli cells isolated from 19-d-old rats
  Evidence (PMID 14967450; Homo sapiens, carcinoma cell): Erk phosphorylates multiple cytoplasmatic and cytoskeletal proteins, including mapk-activated protein kinases and the ribosomal p70-s6 kinase
- MTOR (Serine/threonine-protein kinase mTOR) up-regulates the activity of RPS6KB1 by phosphorylation at Thr412 (NQVFLGFtYVAPSVL), Ser434 (SFEPKIRsPRRFIGS), Ser394 (TRQTPVDsPDDSTLS), Thr390 (DSKFTRQtPVDSPDD); acting in mTORC1.
  Evidence (PMID 23486913; Sus scrofa, parathyroid hormone secreting cell): Collectively, these results indicate that Arg, Leu, and Gln act coordinately to stimulate proliferation of pTr cells through activation of the MTOR-RPS6K-RPS6-EIF4EBP1 signal transduction pathway
  Evidence (PMID 17510057; Mus musculus, NIH-3T3 cell): mTORC1 catalyzes the phosphorylation of eIF4E binding protein-1 (4EBP1, also known as PHAS-I) and p70 S6 kinase 1 (S6K1)Phosphorylation of S6K1 at Thr-389
  Evidence (PMID 12782654; Mus musculus, MEF cell): S6K1 is a positive regulator of protein synthesis, and its activity is induced by mTOR-mediated phosphorylation.
  Evidence (PMID 10579915; Homo sapiens, HEK-293 cell): S6 kinases are under the control of the PI3K relative, mammalian Target Of Rapamycin (mTOR), which may serve an additional function as a checkpoint for amino acid availability.
  Evidence (PMID 11914378; Homo sapiens): Thr229 phosphorylation requires prior phosphorylation of the Ser/Thr-Pro sites in the autoinhibitory domain and Thr389 in the linker domain,[…] Moreover, in vitro mTOR directly phosphorylates Ser371, and this event modulates Thr389phosphorylation by mTOR, compatible with earlier in vivo findings.
  Evidence (PMID 10567431; in vitro): We report here that a mammalian recombinant p70alpha polypeptide, extracted in an inactive form from rapamycin-treated cells, can be directly phosphorylated by the mTOR kinase in vitro predominantly at the rapamycin-sensitive site Thr-412. mTOR-catalyzed p70alpha phosphorylation in vitro is accompanied by a substantial restoration in p70alpha kinase activity toward its physiologic substrate
- NEK6 (Serine/threonine-protein kinase Nek6) up-regulates the activity of RPS6KB1 by phosphorylation at Ser53 (EGGQLNEsMDHGGVG), Ser403 (DDSTLSEsANQVFLG).
  Evidence (PMID 12023960; in vitro): Here we demonstrate that in addition to phosphorylating S6K1 and SGK1 at their hydrophobic motif, NEK6 also phosphorylates S6K1 at two other sites and phosphorylates SGK1 at one other site in vitro. Analysis of the peptides phosphorylated by NEK6 (Fig 2), performed in the present study has confirmed this, and identified two novel sites on S6K1 (Ser53 and Ser403) as major sites of NEK6 phosphorylation.
- PDPK1 (3-phosphoinositide-dependent protein kinase 1) up-regulates RPS6KB1 by phosphorylation at Thr412 (NQVFLGFtYVAPSVL), Thr252 (HDGTVTHtFCGTIEY).
  Evidence (PMID 9445476; Homo sapiens): A regulatory link between p70s6k and pkb was demonstrated, as pdk1 was found to selectively phosphorylate p70s6k at thr229. More importantly, pdk1 activated p70s6k in vitro and in vivo, whereas the catalytically inactive pdk1 blocked insulin-induced activation of p70s6k. one of the most studied signalling events controlled by ptdins(3,4,5)p3, comprises the activation of a group of agc family protein kinases, including isoforms of protein kinase b (pkb)/akt, p70 ribosomal s6 kinase (s6k), serum- and glucocorticoid-induced protein kinase (sgk) and protein kinase c (pkc), which play crucial roles in regulating physiological processes relevant to metabolism, growth, proliferation and survival. Here, we review recent biochemical, genetic and structural studies on the 3-phosphoinositide-dependent protein kinase-1 (pdk1), which phosphorylates and activates the agc kinase members regulated by pi 3-kinase. We also discuss whether inhibitors of pdk1 might have chemotherapeutic potential in the treatment of cancers in which the pdk1-regulated agc kinases are constitutively activated.
  Evidence (PMID 19864428; Homo sapiens): A regulatory link between p70s6k and pkb was demonstrated, as pdk1 was found to selectively phosphorylate p70s6k at thr229. More importantly, pdk1 activated p70s6k in vitro and in vivo, whereas the catalytically inactive pdk1 blocked insulin-induced activation of p70s6k. One of the most studied events controlled by ptdins(3,4,5)p3, comprises the activation of a of agc family protein kinases, including isoforms of protein kinase b (pkb)/akt, p70 ribosomal s6 kinase (s6k), serum- and glucocorticoid-induced protein kinase (sgk) and protein kinase c (pkc), which play crucial roles in regulating physiological processes relevant to metabolism, growth, proliferation and survival. Here, we review recent biochemical, genetic and structural studies on the 3-phosphoinositide-dependent protein kinase-1 (pdk1), which phosphorylates and activates the agc kinase members regulated by pi 3-kinase. We also discuss whether inhibitors of pdk1 might have chemotherapeutic potential in the treatment of cancers in which the pdk1-regulated agc kinases are constitutively activated. Phosphorylation and activation of p70s6k by pdk1.
  Evidence (PMID 9445476; Homo sapiens): A regulatory link between p70s6k and pkb was demonstrated, as pdk1 was found to selectively phosphorylate p70s6k at thr229. More importantly, pdk1 activated p70s6k in vitro and in vivo, whereas the catalytically inactive pdk1 blocked insulin-induced activation of p70s6k.
- PDPK1 (3-phosphoinositide-dependent protein kinase 1) up-regulates the activity of RPS6KB1 by phosphorylation at Thr252 (HDGTVTHtFCGTIEY).
  Evidence (PMID 9445476; in vitro): The results presented here are consistent with PDK1 as the in vivo kinase responsible for mediating Thr252 phosphorylation in the catalytic domain of p70s6k.
- mTORC1 (complex: MTOR, RPTOR, DEPTOR, AKT1S1, MLST8) up-regulates RPS6KB1 by phosphorylation at Thr412 (NQVFLGFtYVAPSVL).
  Evidence (PMID 10579915; Homo sapiens): Mtorc1 promotes protein synthesis by phosphorylating the eukaryotic initiation factor 4e (eif4e)- binding protein 1 (4e-bp1) and the p70 ribosomal s6 kinase 1 (s6k1). In vitro activation of p70alfa by mtor-catalyzed phosphorylation involving p70alfa thr-412. Mtor-catalyzed p70alfa phosphorylation in vitro is accompanied by a substantial restoration in p70alfa kinase activity toward its physiologic substrate, the 40 s ribosomal protein s6. In response toinsulinand nutrients, mtorc1, consisting of mtor, raptor (regulatory-associated protein of mtor), and mlst8, is activated and phosphorylates eukaryotic initiation factor 4e-binding protein (4ebp) and p70 s6 kinase to promote protein synthesis and cell size.
  Evidence (PMID 10567431; Homo sapiens): Mtorc1 promotes protein synthesis by phosphorylating the eukaryotic initiation factor 4e (eif4e)- binding protein 1 (4e-bp1) and the p70 ribosomal s6 kinase 1 (s6k1). In vitro activation of p70alfa by mtor-catalyzed phosphorylation involving p70alfa thr-412. Mtor-catalyzed p70alfa phosphorylation in vitro is accompanied by a substantial restoration in p70alfa kinase activity toward its physiologic substrate, the 40 s ribosomal protein s6. In response to insulin and nutrients, mtorc1, consisting of mtor, raptor (regulatory-associated protein of mtor), and mlst8, is activated and phosphorylates eukaryotic initiation factor 4e-binding protein (4ebp) and p70 s6 kinase to promote protein synthesis and cell size.
  Evidence (PMID 15809305; Homo sapiens): Mtorc1 promotes protein synthesis by phosphorylating the eukaryotic initiation factor 4e (eif4e)- binding protein 1 (4e-bp1) and the p70 ribosomal s6 kinase 1 (s6k1). In vitro activation of p70alfa by mtor-catalyzed phosphorylation involving p70alfa thr-412. Mtor-catalyzed p70alfa phosphorylation in vitro is accompanied by a substantial restoration in p70alfa kinase activity toward its physiologic substrate, the 40 s ribosomal protein s6. In response to insulin and nutrients, mtorc1, consisting of mtor, raptor (regulatory-associated protein of mtor), and mlst8, is activated and phosphorylates eukaryotic initiation factor 4e-binding protein (4ebp) and p70 s6 kinase to promote protein synthesis and cell size.
  Evidence (PMID 17510057; Homo sapiens): Mtorc1 promotes protein synthesis by phosphorylating the eukaryotic initiation factor 4e (eif4e)- binding protein 1 (4e-bp1) and the p70 ribosomal s6 kinase 1 (s6k1). In vitro activation of p70alfa by mtor-catalyzed phosphorylation involving p70alfa thr-412. Mtor-catalyzed p70alfa phosphorylation in vitro is accompanied by a substantial restoration in p70alfa kinase activity toward its physiologic substrate, the 40 s ribosomal protein s6. in response to insulin and nutrients, mtorc1, consisting of mtor, raptor (regulatory-associated protein of mtor), and mlst8, is activated and phosphorylates eukaryotic initiation factor 4e-binding protein (4ebp) and p70 s6 kinase to promote protein synthesis and cell size.
- mTORC1 (complex: MTOR, RPTOR, DEPTOR, AKT1S1, MLST8) up-regulates the activity of RPS6KB1 by phosphorylation at Thr390 (DSKFTRQtPVDSPDD).
  Evidence (PMID 35318320; Homo sapiens, HEK-293 cell): Here we report that ribosomal protein S6 kinase beta 1 (S6K1), a member of AGC kinases and downstream target of mechanistic target of rapamycin complex 1 (mTORC1), directly phosphorylates PDK1 at its pleckstrin homology (PH) domain, and impairs PDK1 interaction with and activation of AKT.
  Evidence (PMID 11914378; Homo sapiens): Thr229 phosphorylation requires prior phosphorylation of the Ser/Thr-Pro sites in the autoinhibitory domain and Thr389 in the linker domain,[…] Moreover, in vitro mTOR directly phosphorylates Ser371, and this event modulates Thr389phosphorylation by mTOR, compatible with earlier in vivo findings.
- torin 2 (chemical) down-regulates RPS6KB1 (indirect).
  Evidence (PMID 23436801; Homo sapiens): Torin2 inhibited mtorc1-dependent t389 phosphorylation on s6k (rps6kb1)
- PPP2R5C (Serine/threonine-protein phosphatase 2A 56 kDa regulatory subunit gamma isoform) down-regulates RPS6KB1 by binding.
  Evidence (PMID 20444422; Homo sapiens): The human homolog of pp2a-b', ppp2r5c, also counteracts s6k1 phosphorylation, indicating a conserved mechanism in mammals
- PHLPP1 (PH domain leucine-rich repeat-containing protein phosphatase 1) down-regulates the activity of RPS6KB1 by dephosphorylation at Thr390 (DSKFTRQtPVDSPDD).
  Evidence (PMID 21986499; Homo sapiens): Here we report the identification of ribosomal protein S6 kinase 1 (S6K1) as a novel substrate of PHLPP.
- PHLPP2 (PH domain leucine-rich repeat-containing protein phosphatase 2) down-regulates the activity of RPS6KB1 by dephosphorylation at Thr390 (DSKFTRQtPVDSPDD).
  Evidence (PMID 21986499; Homo sapiens, HT-29 cell): We show that PHLPP preferentially dephosphorylates the hydrophobic motif T389 site in S6K1 in vitro
- PPP2CA (Serine/threonine-protein phosphatase 2A catalytic subunit alpha isoform) down-regulates RPS6KB1 by dephosphorylation.
  Evidence (PMID 2826472; Homo sapiens): Protein phosphatase 2a inactivates the mitogen-stimulated s6 kinase from swiss mouse 3t3 cells
- PTEN (Phosphatidylinositol 3,4,5-trisphosphate 3-phosphatase and dual-specificity protein phosphatase PTEN) down-regulates the activity of RPS6KB1 by dephosphorylation (indirect).
  Evidence (PMID 19436944; Homo sapiens): Expression of WT-PTEN also caused decreased activation of Akt, p70 S6K, and Erk signaling pathways. This may potentially be a result of PTEN inhibition of p70 S6K phosphorylation and may explain the mechanism by which PTEN inhibits proliferation of HSCs.